CPNE8-AS1 (Homo sapiens): relations recorded in Comparative Toxicogenomics Database

CPNE8-AS1 is affected by aristolochic acid A [PMID 33212167].